Organism: Homo sapiens
Source: PhosphoSitePlus regulatory sites

Modified sites with a known effect (1):
- S293 phosphorylation: GQERGMRsGTVPTPL | domain Aminotran_5 | process: carcinogenesis, induced; apoptosis, inhibited | PMID 35221331

Protein: NFS1 (NFS1 cysteine desulfurase)
Protein type: Cofactor and Vitamin Metabolism - thiamine; EC 2.8.1.7; Mitochondrial; Transferase
UniProt: Q9Y697
